Curated chemical-gene interactions, Comparative Toxicogenomics Database
Organism: Callitrichinae sp.

The compound results in decreased expression of protein:
- CYP17A1 (PMID 15666819)

Interactions in context:
- the compound inhibits the reaction [Colforsin results in increased expression of CYP17A1 protein] (PMID 15666819)

Compound: Tetradecanoylphorbol Acetate (MeSH D013755)
